Equation: 17-O-acetylnorajmaline + H2O = norajmaline + acetate + H(+)
Left side:
- 17-O-acetylnorajmaline [17-O-acetylnorajmaline(1+)]: CHEBI:77725; formula C21H27N2O3, charge 1; SMILES CC[C@H]1[C@@H]2C[C@H]3[C@@H]4Nc5ccccc5[C@]45C[C@@H](C2[C@H]5OC(C)=O)[NH+]3[C@@H]1O
- H2O [water]: CHEBI:15377; formula H2O, charge 0; SMILES O
Right side:
- norajmaline [norajmaline(1+)]: CHEBI:77618; formula C19H25N2O2, charge 1; SMILES CC[C@H]1[C@@H]2C[C@H]3[C@@H]4Nc5ccccc5[C@]45CC([C@H]2[C@H]5O)[NH+]3[C@@H]1O
- acetate: CHEBI:30089; formula C2H3O2, charge -1; SMILES CC(=O)[O-]
- H(+) [hydron]: CHEBI:15378; formula H, charge 1; SMILES [H+]
Reaction SMILES (left to right): [H][C@@]12NC3=C(C=CC=C3)[C@]13C[C@H]1C([C@H]4C[C@]2([H])[NH+]1[C@H](O)[C@H]4CC)[C@H]3OC(C)=O.[H]O[H]>>[H][C@@]12C3C[C@]4(C5=C(C=CC=C5)N[C@@]4([H])[C@]4([H])C[C@H]1[C@H](CC)[C@@H](O)[NH+]34)[C@@H]2O.CC(=O)[O-].[H+]
Status: approved, chemically balanced.

Enzymes curated in Swiss-Prot (4 proteins, 2 organisms):
- Rauvolfia serpentina (Serpentine wood) (Ophioxylon serpentinum): AAE1 (P0DXJ4; physiological direction left-to-right; experimental; PMID:38212296); AAE2 (P0DXJ5; physiological direction left-to-right; experimental; PMID:38212296); AAE (Q3MKY2; physiological direction left-to-right; experimental; PMID:16133216)
- Rauvolfia verticillata (Common devil-pepper) (Dissolena verticillata): AAE (P86830; experimental; PMID:16133216)

Literature: PMID:2955586, PMID:16133216

Enzyme classification: EC 3.1.1.80, acetylajmaline esterase
Gene Ontology function: GO:0033879 acetylajmaline esterase activity
Cross-references: MetaCyc RXN-8220; KEGG R05880
Rhea entry RHEA:23796.
